A lipid-related gene of Mus musculus (LIPID MAPS Proteome Database).

Similarity: Belongs to the enoyl-CoA hydratase/isomerase family. {ECO:0000305}.
Subcellular Location: Mitochondrion {ECO:0000305}.
GO function: catalytic activity (IEA)
GO component: mitochondrion (IDA)
Domains: ClpP/crotonase-like domain; Crotonase_core_superfam

This is Echdc3, enoyl Coenzyme A hydratase domain containing 3 (Mus musculus).